# Casein kinase II (beta-dimer, alpha-dimer)

Organism: Homo sapiens
Source: CORUM
Cell line: in vitro
Purification: two hybrid
Reference: PMID 7768894

Subunits (2):
- CSNK2B (casein kinase 2 beta): Casein kinase II subunit beta; 2 copies
- CSNK2A1 (casein kinase 2 alpha 1): Casein kinase II subunit alpha; 2 copies

Functions: protein phosphorylation
